Reaction diagram of the galloylated catechin biosynthetic pathway
Purification and Characterization of a Novel Galloyltransferase Involved in Catechin Galloylation in the Tea Plant (Camellia sinensis). Yajun Liu, et al. J Biol Chem. 2012 Dec 28;287(53):44406-44417. PMC3531754, F2

Reaction diagram of the galloylated catechin biosynthetic pathway. In the first reaction (I), the galloylated acyl donor βG was biosynthesized by UGGT from the substrates GA and UDPG. In the second reaction (II), galloylated catechins ECG or EGCG were produced by ECGT from the substrates βG and nongalloylated catechins EC or EGC.
